EC 1.1.1.133: dTDP-4-dehydrorhamnose reductase

Other names: dTDP-4-keto-L-rhamnose reductase; dTDP-6-deoxy-L-mannose dehydrogenase
Class: Oxidoreductases (EC 1.-.-.-) > Acting on the CH-OH group of donors (EC 1.1.-.-) > With NAD(+) or NADP(+) as acceptor (EC 1.1.1.-)
Reaction catalysed:
- dTDP-beta-L-rhamnose + NADP(+) = dTDP-4-dehydro-beta-L-rhamnose + NADPH + H(+)
Rhea reactions: dTDP-beta-L-rhamnose + NADP(+) = dTDP-4-dehydro-beta-L-rhamnose + NADPH + H(+) (RHEA:21796)
Comments:
- In the reverse direction, reduction on the 4-position of the hexose moiety takes place only while the substrate is bound to another enzyme that catalyzes epimerization at C-3 and C-5; the complex has been referred to as dTDP-L-rhamnose synthase.
Cofactors recorded on its proteins: Mg(2+) (11)
Pathways recorded on its proteins:
- Carbohydrate biosynthesis; dTDP-L-rhamnose biosynthesis (12)
- Bacterial outer membrane biogenesis; LPS O-antigen biosynthesis (6)
- Antibiotic biosynthesis; streptomycin biosynthesis (1)

Swiss-Prot proteins (12 in 12 organisms):
- Aggregatibacter actinomycetemcomitans (Actinobacillus actinomycetemcomitans) (Haemophilus actinomycetemcomitans): rmlD (O66251)
- Arabidopsis thaliana (Mouse-ear cress): NRS/ER (Q9LQ04)
- Burkholderia thailandensis (strain ATCC 700388 / DSM 13276 / CCUG 48851 / CIP 106301 / E264): rmlD (Q2SYI1)
- Escherichia coli: rfbD (Q46769)
- Escherichia coli (strain K12): rfbD (P37760)
- Mycobacterium tuberculosis (strain ATCC 25618 / H37Rv): rmlD (P9WH09)
- Mycobacterium tuberculosis (strain CDC 1551 / Oshkosh): rmlD (P9WH08)
- Mycolicibacterium smegmatis (strain ATCC 700084 / mc(2)155) (Mycobacterium smegmatis): rmlD (A0QTF8)
- Salmonella typhimurium (strain LT2 / SGSC1412 / ATCC 700720): rfbD (P26392)
- Shigella flexneri: rfbD (P37778)
- Sinorhizobium fredii (strain NBRC 101917 / NGR234): NGR_a03570 (P55463)
- Streptomyces griseus: strL (P29781)
